N1a-N1b:*-S4a:C1y-C1y
KEGG reaction class RC00630 (atom-type changes at the reaction centre, the different atoms and the matched atoms)

Substrate-product pairs
- Cyclohexylamine / Cyclohexylsulfamate
- D-Glucosamine / N-Sulfo-D-glucosamine
- Heparosan-N-sulfate D-glucuronate / Heparosan D-glucuronate
- [Heparan sulfate]-glucosamine / [Heparan sulfate]-N-sulfoglucosamine

Reactions
- Cyclohexylsulfamate + H2O <=> Cyclohexylamine + Sulfate (R02564)
- N-Sulfo-D-glucosamine + H2O <=> D-Glucosamine + Sulfate (R01963)
- 3'-Phosphoadenylyl sulfate + Heparosan D-glucuronate <=> Adenosine 3',5'-bisphosphate + Heparosan-N-sulfate D-glucuronate (R13047)
- 3'-Phosphoadenylyl sulfate + [Heparan sulfate]-glucosamine <=> Adenosine 3',5'-bisphosphate + [Heparan sulfate]-N-sulfoglucosamine (R02122)

Pathways
- Caprolactam degradation (rn00930)
- Microbial metabolism in diverse environments (rn01120)

Orthologs
- heparan sulfate N-deacetylase/N-sulfotransferase NDST1 [EC:3.5.1.- 2.8.2.8] (K02576)
- heparan sulfate N-deacetylase/N-sulfotransferase NDST2 [EC:3.5.1.- 2.8.2.8] (K02577)
- heparan sulfate N-deacetylase/N-sulfotransferase NDST3 [EC:3.5.1.- 2.8.2.8] (K02578)
- heparan sulfate N-deacetylase/N-sulfotransferase NDST4 [EC:3.5.1.- 2.8.2.8] (K02579)
